Slc25a29 (MGI:MGI:2444911)
GO-CAM causal activity model. Organism: Mus musculus.

Annotated activities:
- Slc25a29 has O-acyl-L-carnitine transmembrane transporter activity [direct assay: PMID 12882971]
- Slc25a29 acts causally upstream of or within O-acyl-L-carnitine transmembrane transport [direct assay: PMID 12882971]
Other statements:
- Slc25a29 (located in mitochondrion) [high throughput direct assay: PMID 18614015]